EC 2.7.8.27: sphingomyelin synthase

Other names: phosphatidylcholine:ceramide cholinephosphotransferase; SM synthase
Class: Transferases (EC 2.-.-.-) > Transferring phosphorus-containing groups (EC 2.7.-.-) > Transferases for other substituted phosphate groups (EC 2.7.8.-)
Reaction catalysed:
- an N-acylsphing-4-enine + a 1,2-diacyl-sn-glycero-3-phosphocholine = a sphingomyelin + a 1,2-diacyl-sn-glycerol
Rhea reactions: an N-acylsphing-4-enine + a 1,2-diacyl-sn-glycero-3-phosphocholine = a sphingomyelin + a 1,2-diacyl-sn-glycerol (RHEA:18765)
Comments:
- The reaction can occur in both directions.
- Occupies a central position in sphingolipid and glycerophospholipid metabolism.
- Up- and down-regulation of its activity has been linked to mitogenic and pro-apoptotic signaling in a variety of mammalian cell types.
- Unlike EC 2.7.8.3 CDP-choline cannot replace phosphatidylcholine as the donor of the phosphocholine moiety of sphingomyelin.
Pathways recorded on its proteins:
- Sphingolipid metabolism (8)
- Lipid metabolism; sphingolipid metabolism (3)

Swiss-Prot proteins (17 in 9 organisms):
- Caenorhabditis elegans: sms-1 (Q9U3D4), sms-2 (Q20735), sms-3 (Q965Q4)
- Gallus gallus (Chicken): SGMS1 (Q7T3T4)
- Homo sapiens (Human): SGMS1 (Q86VZ5), SGMS2 (Q8NHU3)
- Macaca fascicularis (Crab-eating macaque) (Cynomolgus monkey): SGMS2 (Q4R763)
- Mus musculus (Mouse): Sgms1 (Q8VCQ6), Sgms2 (Q9D4B1)
- Rattus norvegicus (Rat): Sgms1 (Q7TSX5), Sgms2 (Q4JM44)
- Sus scrofa (Pig): SGMS1 (A0AAS4)
- Trypanosoma brucei brucei: SLS1 (B3A0L9), SLS3 (B3A0M1), SLS4 (B3A0M2)
- Trypanosoma brucei brucei (strain 927/4 GUTat10.1): SLS3 (Q38E55), SLS4 (Q38E56)
